Reaction: Phosphate + N-Ribosylnicotinamide <-> alpha-D-Ribose 1-phosphate + Nicotinamide (SABIO-RK)